Pathway: osmoregulated periplasmic glucan (OPG) biosynthesis
Organism: Shigella boydii serotype 18 (strain CDC 3083-94 / BS512)

Class: Glycan metabolism

Member: Phosphoglycerol transferase I, gene mdoB (SbBS512_E4899), UniProt B2TZP2, EC 2.7.8.20
  a phosphatidylglycerol + a membrane-derived-oligosaccharide D-glucose = a 1,2-diacyl-sn-glycerol + a membrane-derived-oligosaccharide 6-(glycerophospho)-D-glucose.
  Location: Cell inner membrane; Multi-pass membrane protein
  Evidence for the pathway: by sequence model
Member: Glucans biosynthesis protein C, gene mdoC (SbBS512_E2284), UniProt B2TTM5, EC 2.1.-.-
  Location: Cell membrane; Multi-pass membrane protein
  Function: Necessary for the succinyl substitution of periplasmic glucans. Could catalyze the transfer of succinyl residues from the cytoplasmic side of the membrane to the nascent glucan backbones on the periplasmic side of the membrane.
  Evidence for the pathway: by sequence model
Member: Glucans biosynthesis protein D, gene mdoD (SbBS512_E1649), UniProt B2U143
  Location: Periplasm
  Function: Probably involved in the control of the structural glucose backbone of osmoregulated periplasmic glucans (OPGs).
  Evidence for the pathway: by sequence model
Member: Glucans biosynthesis protein G, gene mdoG (SbBS512_E2282), UniProt B2TTM3
  Location: Periplasm
  Function: Involved in the biosynthesis of osmoregulated periplasmic glucans (OPGs).
  Evidence for the pathway: by sequence model
